cyclin C*/CDK3 (CDK3:cyclin C)
Signalling relations curated in SPIKE. Organism: Homo sapiens.
Generated from Curie s714

- Complex with members: CDK3, CCNC
- Downstream: cyclin C*/CDK3 activates (+) pRB*/E2F1/DP1*/SWI/SNF/HDAC1. Induce the G0 to G1 transition: phosphorylated pocket proteins stop repressing ribosomal RNA and tRNA gene expression.PMID: 15838516 Generated from Curie catalysis re121_c_s714 and reaction () [Calzone 2008, PMID 18319725] [Cobrinik 2005, PMID 15838516]